dhx16 (ZFIN:ZDB-GENE-030131-8589)
Organism: Danio rerio
Type: Gene Ontology causal activity model

Annotated activities:
- dhx16 acts causally upstream of or within endodermal cell differentiation [mutant phenotype: PMID 21396359]